MNXR185257: reaction in the MetaNetX namespace

Reaction: Dihydroflavonols = CPD-19724
Mass and charge balanced.

The same reaction in each source database:
- ModelSEED rxn43598: H+ + CPD-19724 = Dihydroflavonols
